# DNA double-strand break repair nuclease NurA
KEGG ortholog K25510
Symbol: nurA
EC: 3.1.-.-
